CDP-diacylglycerol biosynthesis in Rickettsia bellii (strain RML369-C)

Class: Phospholipid metabolism

Sub-pathway: CDP-diacylglycerol from sn-glycerol 3-phosphate
Step 3 of 3: Phosphatidate cytidylyltransferase, gene cdsA (RBE_0746), UniProt Q1RII7, EC 2.7.7.41
  a 1,2-diacyl-sn-glycero-3-phosphate + CTP + H(+) => a CDP-1,2-diacyl-sn-glycerol + diphosphate [RHEA:16229]
  Location: Cell membrane; Multi-pass membrane protein
  Evidence for the pathway: by similarity
